Predicted human protein complexes, hu.MAP 2.0, confidence level 5 of 5 (1 is the highest)

Complex 06145: SH3GLB1, NCOA5, CALD1, EIF4B, MAP4
Complex 06150: SLC25A43, PROSER2, RDH13, PHF1
Complex 06157: AURKAIP1, NRDC
Complex 06161: TP53BP1, COMTD1, NT5C3B, USP28, MIGA1, IFRD1
Complex 06163: C8orf34, ZFAND2B, HMBOX1, KIF13B, TRIP11, ASB7, OGN
Complex 06169: SUPT20H, TADA2B, SUPT7L, SUPT3H, TADA1, TAF9B, TAF5L, TAF6L, TAF12, TAF10, TADA3, TAF9
Complex 06172: C4orf19, C9orf78, PROSER2, PDCD10, STK25, STK24, RDH13, STK26
Complex 06174: GORASP1, GUCD1, DNAI3, BLZF1, CCNJ, TES
Complex 06177: NECAB3, PDHA2, AHDC1, APBA3, ACSM1, NFX1, AZI2, SCAI
Complex 06179: MLLT10, ZC3H10, GULP1, CEBPG, DOT1L, MLLT6
Complex 06181: COMTD1, MIGA1, IFRD1
Complex 06186: ZNF672, REPIN1, POTEB2, TRIM23, NME8
Complex 06189: MRPL39, MTERF3, PTCD1, RCC1L, NGRN
Complex 06195: TCEAL9, INSL6
Complex 06200: APCDD1, DMBT1, ELANE, MUC5B, ICE2, CTSG, PCK2, MPO
Complex 06201: METTL26, INTS6L, ISOC2, SOD2, UBR2
Complex 06203: PPP1R12B, ARHGDIB, NFATC4, NFATC1, PPP3R1, PPP3CB, PABIR1, PPP3CC, PPP3CA, RCAN2, ARMT1, RCAN1, CASP3, RCAN3, SIK3
Complex 06211: ZNF707, TOR1A, CENPB, TOR2A
Complex 06212: CACNG2, TRPV5, ATF1
Complex 06216: COLGALT2, COLGALT1, PITHD1, COL4A2, PLOD3, NAMPT, DOK1, NLE1, IK
Complex 06217: STXBP6, TEKT4, ALS2, NEK1, URM1
Complex 06218: BOD1L1, PNISR, KPNA1, NUP50, KPNA5, RNGTT, KPNA6, KIFC1, RNMT
Complex 06222: SLC25A52, SLC39A4, TMEM143, C3orf33, KDELR3, LETMD1, GOLM1, S1PR5
Complex 06223: FYTTD1, CHTOP
Complex 06232: SLC25A28, RAB5IF, PDCD1
Complex 06234: LYPLAL1, NR2F1, GLMP
Complex 06242: C1QTNF3, COLEC11, PLOD2, LGMN
Complex 06243: PLEKHO2, MAP3K6, SLAIN2, CRISP2, FLAD1, TACC3, ARX
Complex 06246: TDRD3, TOP3B, FXR1, FXR2, DAZL, FMR1
Complex 06253: DNAJC28, ATP5PB, MT-CO2
Complex 06255: CCDC112, NOL4L, TEX9, NOL4
Complex 06257: GRSF1, DDX10, RBM19, BMS1
Complex 06259: CALCOCO2, CHRDL1, TBKBP1, MTPAP, CASP2, BBOX1, AZI2, TBK1
Complex 06261: MSRA, IRF3, DRD2
Complex 06268: ANKRD44, ANKRD28, ANKRD52, PPP6R3, PPP6R1, AKR1B1, NOTCH3, NOTCH2, PPP6R2, PRORP, TIMP3, PPP6C, USP10
Complex 06269: SLC22A5, SLC19A3, SLC6A6, SLC5A6, ASNSD1, ABCC4, PDZK1, SH2D5
Complex 06270: SPATA2, ZNF282, SPHK1, MTFR1, CYLD, FGL2
Complex 06276: ARHGEF38, CLASP1
Complex 06277: LENG1, NCBP1, NCBP2, PHAX, SRRT
Complex 06278: FAM120B, TRIB2, MALT1, STK40, TRIB1, ETV5, ETS2, COP1, DET1, ETV1, FOS